Main action mechanisms of chloroquine (CQ) and hydroxychloroquine (HCQ) related to antiviral and immunomodulators properties
Taming the Autophagy as a Strategy for Treating COVID-19. Blanca Estela García-Pérez, et al. Cells. 2020 Dec;9(12):2679. PMC7764362, Figure 4

Main action mechanisms of chloroquine (CQ) and hydroxychloroquine (HCQ) related to antiviral and immunomodulators properties. By increasing the pH into lysosomes, CQ and HCQ interfere with cargo derived from endocytosis and/or from autophagic pathway. Moreover, CQ and HCQ prevent the PAMPs’ recognition by Toll-like receptors (TLRs). These drugs can inhibit the TLR and STING signaling, which automatically decreases the production of pro-inflammatory cytokines including the IFN response.

Candidate Homo sapiens genes, from OCR of the figure and alias matching: ACE, TLR3, TLR9, TLR7, IRF3, IRF7, STAT1, IRF9
